MNXR204808: reaction in the MetaNetX namespace

Reaction: protoporphyrin IX (MNXM1364476) + Fe(2+) (MNXM1370983) = Protoheme (MNXM1582975)
Mass and charge balanced.
Compounds:
- protoporphyrin IX (MNXM1364476; chebi:57306), C34H32N4O4, charge -2, SMILES C=CC1=C(C)C2=N/C1=C\C1=C(C)C(CCC(=O)[O-])=C(/C=C3\N=C(/C=C4\N/C(=C\2)C(C=C)=C4C)C(C)=C3CCC(=O)[O-])N1
- Fe(2+) (MNXM1370983; chebi:29033), Fe, charge 2, SMILES [Fe+2]
- Protoheme (MNXM1582975; vmhM:pheme), C34H32FeN4O4, charge 0, SMILES C=CC1=C2/C=C3\N=C(/C=C4\N=C(/C=C5[N-]C(=C\C(=C1C)N2)/C(C=C)=C\5C)C(C)=C4CCC(=O)[O-])C(CCC(=O)O)=C3C.[Fe+2]

The same reaction in each source database:
- VMH FCLTc: Fe2+ + Protoporphyrin => 2 h + Protoheme
- VMH FCLTm: Fe2+ + Protoporphyrin => 2 h + Protoheme
